Relations of Homo sapiens ZFP69B in Comparative Toxicogenomics Database, through Pathway Commons
This database curates links between chemicals and genes. Its gene-to-gene pairs are inferred by rule, often only because both genes are linked to the same chemical, so the cited papers may not show a direct effect.

ZFP69B has its expression controlled by NOG [PMID 27188386]; TGFB1 [PMID 30165855].
ZFP69B is affected by 17beta-estradiol [PMID 30165855]; 2,3,7,8-tetrachlorodibenzodioxine [PMID 20106945, 21632981]; CGP 52608 [PMID 28238834]; N(alpha)-methyl-L-tryptophan [PMID 31054353]; N-Nitrosopyrrolidine [PMID 32234424]; S-(1,2-dichlorovinyl)-L-cysteine [PMID 33725128]; acrylamide [PMID 32763439]; aflatoxin B1 [PMID 20106945, 21632981]; avobenzone [PMID 31016361]; benzo[a]pyrene [PMID 20106945, 21632981, 22316170, 32234424]; bisphenol A [PMID 27685785]; cisplatin [PMID 27392435]; copper(II) sulfate [PMID 19549813]; cyclosporin A [PMID 20106945, 21632981, 25562108, 27989131]; dorsomorphin [PMID 27188386]; fonofos [PMID 22847954]; methylmercury chloride [PMID 27188386]; parathion [PMID 22847954]; phenylmercury acetate [PMID 26272509, 27188386]; quercetin [PMID 21632981]; quinolin-8-ol [PMID 21632981]; resorcinol [PMID 22623647]; silicon dioxide [PMID 25895662]; sunitinib [PMID 31533062]; terbufos [PMID 22847954].
ZFP69B is affected by trichostatin A [PMID 26272509, 27188386]; urethane [PMID 28818685]; valproic acid [PMID 24383497, 25979313, 26272509, 27188386].
ZFP69B is in a complex with RORA.